Enzyme: (-)-sabinene synthase
EC 4.2.3.109
Class: Lyases > Carbon-oxygen lyases > Acting on phosphates
Systematic name: geranyl-diphosphate diphosphate-lyase [cyclizing, (-)-sabinene-forming]

[Reaction]
- geranyl diphosphate = (-)-sabinene + diphosphate

[Reactions in KEGG]
- Geranyl diphosphate <=> (-)-Sabinene + Diphosphate (R09965)

[Substrates]
- geranyl diphosphate

[Products]
- (-)-sabinene; diphosphate

[Comment]
- Requires Mg2+. Isolated from Pinus contorta (lodgepole pine) as cyclase I [1] and from Conocephalum conicum (liverwort) [2].

[History]
- EC 4.2.3.109 created 2012

[References]
- Savage TJ et al. Monoterpene synthases of Pinus contorta and related conifers. A new class of terpenoid cyclase. J Biol Chem 269:4012-20 (1994) PMID:8307957
- Peters RJ and Croteau RB. Alternative termination chemistries utilized by monoterpene cyclases: chimeric analysis of bornyl diphosphate, 1,8-cineole, and sabinene synthases. Arch Biochem Biophys 417:203-11 (2003) PMID:12941302
